Curated model of A. baumannii ATCC 19606 (BioModels MODEL2406250008): NAGA transport
Organism: Acinetobacter baumannii ATCC 19606 = CIP 70.34 = JCM 6841
1 reaction.

1. N-Acetyl-D-glucosamine ABC transporter (R769)
   External N-Acetyl-D-glucosamine [extracellular] + ATP [cytoplasm] -> N-Acetyl-D-glucosamine [cytoplasm] + ADP [cytoplasm] + Orthophosphate [cytoplasm]